A drug

## Properties
  Formula: C13H14N4O2
  Exact mass: 258.1117
  Mol weight: 258.28

## Efficacy
  Cardiotonic

## Pathways of the targets
  cAMP signaling pathway (hsa04024)

## Class
  Cardiovascular agent
  DG01703  Cardiotonic
  DG01758  Pimobendan type cardiotonic
  DG01507  Phosphodiesterase III inhibitor
  DG01758  Pimobendan type cardiotonic

Name of this drug: Prinoxodan (USAN/INN)
KEGG drug D05612

## Classification
  Drug groups > Cardiovascular agent > DG01703  Cardiotonic > DG01758  Pimobendan type cardiotonic
  Drug groups > Cardiovascular agent > DG01507  Phosphodiesterase III inhibitor > DG01758  Pimobendan type cardiotonic
  Target-based classification of drugs > Enzymes > Hydrolases (EC3) > Phosphodiesterases > PDE

## Cross-references
  CAS: 111786-07-3
  PubChem: 47207275
  LigandBox: D05612
  J-GLOBAL: J561.833I
